MNXR111598: R08015

Reaction: 4-hydroxylamino-2,6-dinitrotoluene (MNXM1803) + 2 H(+) (MNXM1) + 2 NADPH (MNXM738702) = 2,4-dihydroxylamino-6-nitrotoluene (MNXM5440) + 2 NADP(+) (MNXM5) + H2O (WATER)
Mass and charge balanced.
Compounds:
- 4-hydroxylamino-2,6-dinitrotoluene (MNXM1803; chebi:20408), C7H7N3O5, charge 0, SMILES CC1=C([N+](=O)[O-])C=C(NO)C=C1[N+](=O)[O-]
- H(+) (MNXM1; mnx:PROTON), H, charge 1, SMILES [H+]
- NADPH (MNXM738702; chebi:57783), C21H26N7O17P3, charge -4, SMILES NC(=O)C1=CN([C@@H]2O[C@H](COP(=O)([O-])OP(=O)([O-])OC[C@H]3O[C@@H](N4C=NC5=C4N=CN=C5N)[C@H](OP(=O)([O-])[O-])[C@@H]3O)[C@@H](O)[C@H]2O)C=CC1
- 2,4-dihydroxylamino-6-nitrotoluene (MNXM5440; chebi:19357), C7H9N3O4, charge 0, SMILES CC1=C([N+](=O)[O-])C=C(NO)C=C1NO
- NADP(+) (MNXM5; chebi:58349), C21H25N7O17P3, charge -3, SMILES NC(=O)C1=CC=C[N+]([C@@H]2O[C@H](COP(=O)([O-])OP(=O)([O-])OC[C@H]3O[C@@H](N4C=NC5=C4N=CN=C5N)[C@H](OP(=O)([O-])[O-])[C@@H]3O)[C@@H](O)[C@H]2O)=C1
- H2O (WATER; mnx:WATER), H2O, charge 0, SMILES [H]O[H]
EC numbers: 1.7.1.-

The same reaction in each source database:
- KEGG R08015: 4-Hydroxylamino-2,6-dinitrotoluene + 2 NADPH + 2 H+ <=> 2,4-Dihydroxylamino-6-nitrotoluene + 2 NADP+ + H2O
- Rhea 80115: 4-hydroxylamino-2,6-dinitrotoluene + 2 NADPH + 2 H(+) = 2,4-dihydroxylamino-6-nitrotoluene + 2 NADP(+) + H2O
- ModelSEED rxn07805 (R08015): 2 NADPH + 2 H+ + 4-Hydroxylamino-2,6-dinitrotoluene = H2O + 2 NADP + 2,4-Dihydroxylamino-6-nitrotoluene
